MNXR109762: 1,5-anhydro-D-glucitol:NADP oxidoreductase

Reaction: 1,5-anhydro-D-fructose (MNXM1060) + H(+) (MNXM1) + NADPH (MNXM738702) = 1,5-anhydro-D-glucitol (MNXM3776) + NADP(+) (MNXM5)
Mass and charge balanced.
Compounds:
- 1,5-anhydro-D-fructose (MNXM1060; chebi:16715), C6H10O5, charge 0, SMILES O=C1CO[C@H](CO)[C@@H](O)[C@@H]1O
- H(+) (MNXM1; mnx:PROTON), H, charge 1, SMILES [H+]
- NADPH (MNXM738702; chebi:57783), C21H26N7O17P3, charge -4, SMILES NC(=O)C1=CN([C@@H]2O[C@H](COP(=O)([O-])OP(=O)([O-])OC[C@H]3O[C@@H](N4C=NC5=C4N=CN=C5N)[C@H](OP(=O)([O-])[O-])[C@@H]3O)[C@@H](O)[C@H]2O)C=CC1
- 1,5-anhydro-D-glucitol (MNXM3776; chebi:16070), C6H12O5, charge 0, SMILES OC[C@H]1OC[C@H](O)[C@@H](O)[C@@H]1O
- NADP(+) (MNXM5; chebi:58349), C21H25N7O17P3, charge -3, SMILES NC(=O)C1=CC=C[N+]([C@@H]2O[C@H](COP(=O)([O-])OP(=O)([O-])OC[C@H]3O[C@@H](N4C=NC5=C4N=CN=C5N)[C@H](OP(=O)([O-])[O-])[C@@H]3O)[C@@H](O)[C@H]2O)=C1
EC numbers: 1.1.1.263 (1,5-anhydro-D-fructose reductase)

The same reaction in each source database:
- KEGG R05682 (1,5-anhydro-D-glucitol:NADP oxidoreductase): 1,5-Anhydro-D-glucitol + NADP+ <=> 1,5-Anhydro-D-fructose + NADPH + H+
- MetaCyc 1.1.1.263-RXN: 1,5-anhydro-D-glucitol + NADP+ <= 1,5-anhydro-D-fructose + NADPH + H+
- Rhea 20665: 1,5-anhydro-D-glucitol + NADP(+) = 1,5-anhydro-D-fructose + NADPH + H(+)
- SABIO-RK 12155: NADPH + 1,5-Anhydro-D-fructose = NADP+ + 1,5-Anhydro-D-glucitol
- ModelSEED rxn03952 (1,5-Anhydro-D-glucitol:NADP oxidoreductase; 1,5-anhydro-D-fructose reductase; 1,5-anhydro-D-glucitol:NADP+ oxidoreductase; AF reductase; R05682): NADP + 1,5-Anhydroglucitol = NADPH + H+ + 1,5-Anhydro-D-fructose
